NBEA: pathway-derived functional interactions
Reactome functional interaction network. Organism: Homo sapiens.

- NBEA is functionally linked, without direction, to [same complex, shared input] DLG3, GLRA1, GLRA2, GLRA3, GLRB, NOTCH1, PRKAR2A.